Pathway figure: Ozonated Water Inhibits Hepatocellular Carcinoma Invasion and Metastasis by Regulating the HMGB1/NFKB/STAT3 Signaling Pathway
Paper: Ozonated Water Inhibits Hepatocellular Carcinoma Invasion and Metastasis by Regulating the HMGB1/NF-κB/STAT3 Signaling Pathway. Shuiying Tang, et al. J Hepatocell Carcinoma. 2023;10:203-215. PMC9926998, F8
Text mining of the figure suggests these Homo sapiens genes: MMP2, MMP9, HMGB1

Caption: Schematic model of the mechanisms by which ozonated water inhibits HCC cell migration and invasion.
